Organism: Streptococcus gordonii (strain Challis / ATCC 35105 / BCRC 15272 / CH1 / DL1 / V288)

Sub-pathway: (S)-dihydroorotate from bicarbonate
Step 1 of 3: Carbamoyl phosphate synthase large chain, gene carB (SGO_1104), UniProt A8AX83, EC 6.3.4.16, 6.3.5.5
  hydrogencarbonate + L-glutamine + 2 ATP + H2O = carbamoyl phosphate + L-glutamate + 2 ADP + phosphate + 2 H(+) [RHEA:18633]
  hydrogencarbonate + NH4(+) + 2 ATP = carbamoyl phosphate + 2 ADP + phosphate + 2 H(+) [RHEA:18029]
  Cofactors: Mg(2+), Mn(2+)
  Function: Large subunit of the glutamine-dependent carbamoyl phosphate synthetase (CPSase). CPSase catalyzes the formation of carbamoyl phosphate from the ammonia moiety of glutamine, carbonate, and phosphate donated by ATP, constituting the first step of 2 biosynthetic pathways, one leading to arginine and/or urea and the other to pyrimidine nucleotides. The large subunit (synthetase) binds the substrates ammonia (free or transferred from glutamine from the small subunit), hydrogencarbonate and ATP and carries out an ATP-coupled ligase reaction, activating hydrogencarbonate by forming carboxy phosphate which reacts with ammonia to form carbamoyl phosphate.
  Evidence for the pathway: by sequence model
Step 2 of 3: Aspartate carbamoyltransferase catalytic subunit, gene pyrB (SGO_1109), UniProt A8AX88, EC 2.1.3.2
  carbamoyl phosphate + L-aspartate = N-carbamoyl-L-aspartate + phosphate + H(+) [RHEA:20013]
  Function: Catalyzes the condensation of carbamoyl phosphate and aspartate to form carbamoyl aspartate and inorganic phosphate, the committed step in the de novo pyrimidine nucleotide biosynthesis pathway.
  Evidence for the pathway: by sequence model

Sub-pathway: UMP from orotate
Step 1 of 2: Orotate phosphoribosyltransferase, gene pyrE (SGO_1253), UniProt A8AXM7, EC 2.4.2.10
  orotidine 5'-phosphate + diphosphate = orotate + 5-phospho-alpha-D-ribose 1-diphosphate [RHEA:10380]
  Cofactors: Mg(2+)
  Evidence for the pathway: by sequence model
Step 2 of 2: Orotidine 5'-phosphate decarboxylase, gene pyrF (SGO_1254), UniProt A8AXM8, EC 4.1.1.23
  orotidine 5'-phosphate + H(+) = UMP + CO2 [RHEA:11596]
  Evidence for the pathway: by sequence model

Pathway: UMP biosynthesis via de novo pathway (pyrimidine metabolism) in Streptococcus gordonii (strain Challis / ATCC 35105 / BCRC 15272 / CH1 / DL1 / V288).
